MNXR196306: RXN-11081.c.metaexp.NAD_NADH

Reaction: NADH + trans,octa-cis-decaprenylphospho-beta-D-erythro-pentofuranosid-2-ulose + H(+) = trans,octa-cis-decaprenylphospho-beta-D-arabinofuranose + NAD(+)
Mass and charge balanced.
Compounds:
- NADH (MNXM10; chebi:57945), C21H27N7O14P2, charge -2, SMILES NC(=O)C1=CN([C@@H]2O[C@H](COP(=O)([O-])OP(=O)([O-])OC[C@H]3O[C@@H](N4C=NC5=C4N=CN=C5N)[C@H](O)[C@@H]3O)[C@@H](O)[C@H]2O)C=CC1
- trans,octa-cis-decaprenylphospho-beta-D-erythro-pentofuranosid-2-ulose (MNXM1364643; chebi:65067), C55H88O8P, charge -1, SMILES CC(C)=CCC/C(C)=C/CC/C(C)=C\CC/C(C)=C\CC/C(C)=C\CC/C(C)=C\CC/C(C)=C\CC/C(C)=C\CC/C(C)=C\CC/C(C)=C\COP(=O)([O-])O[C@@H]1O[C@H](CO)[C@@H](O)C1=O
- H(+) (MNXM1; mnx:PROTON), H, charge 1, SMILES [H+]
- trans,octa-cis-decaprenylphospho-beta-D-arabinofuranose (MNXM1372587; chebi:65066), C55H90O8P, charge -1, SMILES CC(C)=CCC/C(C)=C/CC/C(C)=C\CC/C(C)=C\CC/C(C)=C\CC/C(C)=C\CC/C(C)=C\CC/C(C)=C\CC/C(C)=C\CC/C(C)=C\COP(=O)([O-])O[C@@H]1O[C@H](CO)[C@@H](O)[C@@H]1O
- NAD(+) (MNXM8; chebi:57540), C21H26N7O14P2, charge -1, SMILES NC(=O)C1=CC=C[N+]([C@@H]2O[C@H](COP(=O)([O-])OP(=O)([O-])OC[C@H]3O[C@@H](N4C=NC5=C4N=CN=C5N)[C@H](O)[C@@H]3O)[C@@H](O)[C@H]2O)=C1
EC numbers: 1.1.1.333 (decaprenylphospho-beta-D-erythro-pentofuranosid-2-ulose 2-reductase)

The same reaction in each source database:
- MetaCyc RXN-11081: trans,octacis-decaprenylphospho-beta-D-arabinofuranose + NAD+ <= trans,octacis-decaprenylphospho-beta-D-erythro-pentofuranosid-2-ulose + NADH + H+
- Rhea 33895: trans,octa-cis-decaprenylphospho-beta-D-arabinofuranose + NAD(+) = trans,octa-cis-decaprenylphospho-beta-D-erythro-pentofuranosid-2-ulose + NADH + H(+)
- ModelSEED rxn37040 (RXN-11081.c.metaexp.NAD_NADH; trans,octacis-decaprenylphospho-beta-D-arabinofuranose:NAD+ 2-oxidoreductase): NADH + H+ + DPX = NAD + decaprenylphosphoryl-beta-D-arabinofuranose
